# sorting nexin-7/30
KEGG ortholog K17921
Symbol: SNX7_30

[Functional classification]
- KEGG Orthology (KO) > Brite Hierarchies > Protein families: signaling and cellular processes > Domain-containing proteins not elsewhere classified
- Domain-containing proteins not elsewhere classified > Phox homology (PX) domain-containing proteins > Sorting nexins

[Genes in model organisms]
- Homo sapiens (human): SNX30, SNX7
- Mus musculus (house mouse): Snx30, Snx7
- Rattus norvegicus (rat): Snx30, Snx7
- Danio rerio (zebrafish): snx7, snx30

[Cross-references]
- COG: COG5391

[References]
- Xu L et al. An antiapoptotic role of sorting nexin 7 is required for liver development in zebrafish. Hepatology 55:1985-93 (2012) doi:10.1002/hep.25560
